Caption: Models for rapid signaling mechanisms in plants. a Schematic representation of ion channel activities that generate action potentials in animals and their hypothetical counterparts in plants. b Classic action potential model in plants. Depolarization of the plasma membrane activates neighboring voltage-gated channels, leading to further depolarization. c Ligand-gated Ca2+ influx through GLRs (olive green). GLR ligands come directly from distal sources such as wounded cells or are secreted from cells constituting the signaling pathway through unknown channels or transporters (green). d ROS-Ca2+ wave. RBOHD is a ROS-producing enzyme whose activity is upregulated by increases in cytoplasmic Ca2+ levels. Ca2+ influx into the cytoplasm occurs through as-yet-unidentified ROS-activated Ca2+ channels on the plasma membrane, and the cytoplasmic Ca2+ concentration further increases due to Ca2+-induced Ca2+ release (CICR) mediated by the vacuolar Ca2+ channel TPC1
Paper: Rapid movements in plants. Hiroaki Mano, et al. J Plant Res. 2021;134(1):3-17. PMC7817606, F8
Pathway figure: Models for rapid signaling mechanisms in plants
